A compound

[Properties]
- Formula: C12H21NO10S2
- Exact mass: 403.0607
- Mol weight: 403.43

[Classification]
- Phytochemical compounds > Amino acid related compounds > Glucosinolates > Glucosinolates derived from methionine

The compound described above: Gluconapoleiferin
KEGG compound C08416
Also called: 2-Hydroxy-4-pentenyl glucosinolate

[Cross-references]
- CAS: 19764-03-5
- PubChem: 10612
- ChEBI: 5412 79349
- KNApSAcK: C00001477
- J-GLOBAL: J390.321D
